Organism: Rattus norvegicus
Source: iPTMnet
Note: the organism is that of the substrates

Substrates (phosphorylation sites) (1):
- Slc12a5 (solute carrier family 12 member 5): T1030 (UniProt); T929 (UniProt); PMID 22544747

Enzyme: STK39
